N-acetylneuraminate degradation in Klebsiella variicola (strain 342) (Klebsiella pneumoniae)

Class: Amino-sugar metabolism

Sub-pathway: D-fructose 6-phosphate from N-acetylneuraminate
Step 3 of 5: N-acetylmannosamine-6-phosphate 2-epimerase, gene nanE (KPK_0495), UniProt B5XSS5, EC 5.1.3.9
  an N-acyl-D-mannosamine 6-phosphate => an N-acyl-D-glucosamine 6-phosphate [RHEA:23932]
  aldehydo-N-acetyl-D-mannosamine 6-phosphate => N-acetyl-D-glucosamine 6-phosphate [RHEA:25257]
  Evidence for the pathway: by sequence model
Step 5 of 5: Glucosamine-6-phosphate deaminase, gene nagB (KPK_3874), UniProt B5XZG9, EC 3.5.99.6
  alpha-D-glucosamine 6-phosphate + H2O = beta-D-fructose 6-phosphate + NH4(+) [RHEA:12172]
  Regulation: Allosterically activated by N-acetylglucosamine 6-phosphate (GlcNAc6P).
  Function: Catalyzes the reversible isomerization-deamination of glucosamine 6-phosphate (GlcN6P) to form fructose 6-phosphate (Fru6P) and ammonium ion.
  Evidence for the pathway: by sequence model
